EC 4.1.1.28: aromatic-L-amino-acid decarboxylase (BRENDA) (part 8 of 11)
Reaction: L-Dopa = dopamine + CO2

Source tissue (continued):
- PC-3 cell (prostate cancer); Homo sapiens [Avgeris 2008]
- PDNEC cell; Homo sapiens [Uccella 2006]
- pharate pupa; Ceratitis capitata [Bossinakou 1996]
- pheochromocytoma cell; Homo sapiens [Nasrin 1992]
- pineal gland; Rattus norvegicus, Oryctolagus cuniculus, Bos taurus [Christenson 1972, Zhu 1995, Siow 1990]
- placenta; Homo sapiens [Vassilacopoulou 2004]
- plasma; Homo sapiens [Verbeek 2007]
- plasma (from patients with aromatic L-amino acid decarboxylase deficiency); Homo sapiens [Manegold 2009]
- pons; Felis catus, Homo sapiens [Kitahama 2007, Kitahama 2009]
- prostate; Mus musculus [Lopez-Contreras 2008]
- prostate cancer cell; Homo sapiens [Wafa 2007, Margiotti 2007]
- prostate cancer cell line (LNCaP cell); Homo sapiens [Avgeris 2008]
- prostate gland (total RNA is isolated from tissue specimens from benign prostate hyperplasia and prostate cancer patients); Homo sapiens [Avgeris 2008]
- proximale tubular epithelium; Rattus norvegicus [Moreira-Rodrigues 2009]
- raphe nucleus; Mus musculus, Rattus norvegicus [Hadjiconstantinou 2008]
- raphe nucleus (of 36-h post-fertilization zebrafish embryos); Danio rerio [Shih 2013]
- renal proximal tubule; Homo sapiens [Sanchez-Jimenez 2016]
- retina; Rattus norvegicus, Mus musculus, Homo sapiens, Gallus gallus, Didelphis aurita [Zhu 1995, Hadjiconstantinou 2008, da Silva 2009]
- seedling; Phalaris aquatica [Baxter 1972]
- serum; Homo sapiens [Bratland 2007, Candeloro 2007]
- SH-SY5Y cell; Homo sapiens [Allen 2010, Chalatsa 2011b]
- SH-SY5Y cell (expression of neural-type DDC isoform); Homo sapiens [Chalatsa 2011a]
- shoot; Catharanthus roseus [Campos-Tamayo 2008]
- skeletal muscle; Mus musculus [Lopez-Contreras 2008]
- skeletal muscle (no expression of ddc gene); Oryzias latipes [Fujimori 2009]
- spinal cord; Rattus norvegicus [Ren 2017]
- spleen; Mus musculus [Kubovcakova 2004]
- spleen (no expression of ddc gene); Oryzias latipes [Fujimori 2009]
- stomach; Homo sapiens [Sanchez-Jimenez 2016]
- stomach cancer cell; Homo sapiens [Uccella 2006]
- striatum; Macaca mulatta, Rattus norvegicus, Homo sapiens [Weihe 2006, Tehranian 2006, Buck 2008, Allen 2009]
- substantia nigra; Mus musculus, Rattus norvegicus [Hadjiconstantinou 2008]
- T-lymphocyte; Homo sapiens [Kokkinou 2008]
- taste bud; Mus musculus [Seta 2007]
- telencephalon (ddc transcripts in embryonic CNS cells at 3 days post fertilization); Oryzias latipes [Fujimori 2009]
- testis; Mus musculus [Lopez-Contreras 2008]
- testis (no expression of ddc gene); Oryzias latipes [Fujimori 2009]
- thorax (DDC transcription is induced strongly in the flies that are septically injured with Eschericia coli or Staphylococcos aureus); Drosophila melanogaster [Davis 2008]
- thymus (detection of enzyme protein despite of absence of the mRNA sinal after reverse transcription-polymerase chain reaction); Mus musculus [Kubovcakova 2004]
- tongue epithelium; Mus musculus [Seta 2007]
- U-87MG cell; Homo sapiens [Chalatsa 2011b]
- U-937 cell; Homo sapiens [Kokkinou 2009]
- vagus; Macaca mulatta [Weihe 2006]
- WDNET cell; Homo sapiens [Uccella 2006]
- white blood cell; Homo sapiens [Kokkinou 2008]
- white prepupa; Ceratitis capitata [Bossinakou 1996]

Post-translational modification:
- phosphoprotein; Mus musculus [Duchemin 2010]
- phosphoprotein (plays a role in the activation of the enzyme in vivo); Mus musculus, Homo sapiens, Rattus norvegicus [Hadjiconstantinou 2008]

Variants:
- Model chemistry by second-order Moller-Plessett perturbation theory calculations, phenylalanine in position 103 is replaced by all native amino acids. The mutant residues which conserve an aromatic side chain (tyrosine and tryptophan) retain near 100% interaction energy with the carbidopa, and thus most likely retain full protein function. Arginine has an interaction energy of 555% of the wild-type. This is due to the fact that the long, polar side chain is able to find a geometry where a hydrogen bond is being made with the hydroxyl group of the carbidopa. The small side chains are not close enough to the carbidopa to have a large deal of dispersion/induction interactions. Residues are arranged by the size of the side chain, and with a few exception, the interaction energy generally increases with size of the side chain. Glycine, alanine, serine, threonine, and histidine all fall below the above mentioned 20% threshold and would likely cause a loss of protein function. Serine contains a polar side chain and histidine has pi-electrons, yet these residues are too small and too far removed to have strong interactions.; Homo sapiens [Hofto 2008]
- A275T (naturally occuring mutation involved in aromatic-L-amino-acid decarboxylase deficiency); Homo sapiens [Sanchez-Jimenez 2016]
- A53T (shows minimal dopamine synthesis); Rattus norvegicus [Tehranian 2006]
- A91V (naturally occuring mutation involved in aromatic-L-amino-acid decarboxylase deficiency); Homo sapiens [Sanchez-Jimenez 2016]
- E227A/R228A/D229A/K230A (replacement of amino acids 227-230 (ERDK) with alanine residues reduces reactivity to 13.6% compared to the wild type enzyme); Homo sapiens [Bratland 2007]
- E608D (c.1824A>C, naturally occuring mutation in enzyme DDC); Homo sapiens [Portaro 2018]
- F309L (naturally occuring mutation, involved in aromatic-L-amino-acid decarboxylase deficiency); Homo sapiens [Sanchez-Jimenez 2016]
- G102S (naturally occuring mutation, involved in aromatic-L-amino-acid decarboxylase deficiency); Homo sapiens [Sanchez-Jimenez 2016]
- G143D (c.428G>A, naturally occuring mutation in enzyme DDC); Homo sapiens [Portaro 2018]
- H632Q (c.1896C>A, naturally occuring mutation in enzyme DDC); Homo sapiens [Portaro 2018]
- I170L (c.508A>C, naturally occuring mutation in enzyme DDC); Homo sapiens [Portaro 2018]
- K303A (the mutant binds pyridoxal 5'-phosphate with a 100fold decreased apparent equilibrium binding affinity with respect to the wild type enzyme. Unlike the wild-type, K303A in the presence of L-Dopa displays a parallel progress course of formation of both dopamine and 3,4-dihydroxyphenylacetaldehyde (plus ammonia) with a burst followed by a linear phase); Homo sapiens [Bertoldi 2009]
- R347Q (naturally occuring mutation involved in aromatic-L-amino-acid decarboxylase deficiency); Homo sapiens [Sanchez-Jimenez 2016]
- S143N (c.428G>A, naturally occuring mutation in enzyme DDC); Homo sapiens [Portaro 2018]
- S147R (naturally occuring mutation, involved in aromatic-L-amino-acid decarboxylase deficiency); Homo sapiens [Sanchez-Jimenez 2016]
- S250F (c.749C>T, naturally occuring mutation in enzyme DDC involved in the rare, autosomal recessive neurometabolic disorder of aromatic L-amino acid decarboxylase (AADC) deficiency (AADCD), lethal phenotype, detailed overview); Homo sapiens [Portaro 2018]
- S250F (naturally occuring mutation, involved in aromatic-L-amino-acid decarboxylase deficiency); Homo sapiens [Sanchez-Jimenez 2016]
- T246A (T246 act as an essential general base for the oxidative deamination reaction); Sus scrofa [Bertoldi 2008]
- T58M (c.173C>T, naturally occuring mutation in enzyme DDC); Homo sapiens [Portaro 2018]
- V614A (c.1841T>C or c.1338+7C>G, naturally occuring mutations in enzyme DDC); Homo sapiens [Portaro 2018]
- V614A (c.1841T>C, naturally occuring mutation in enzyme DDC); Homo sapiens [Portaro 2018]
- Y332F (the mutant variant switches its reaction specificity from amine generation to aldehyde generation performing an oxidative deamination of L-Dopa); Sus scrofa [Bertoldi 2014]
- Y332F (wild-type enzyme and Y332F variant are able to perform the oxidation toward aromatic amines or aromatic L-amino acids, without the aid of any cofactor related to oxygen chemistry.); Sus scrofa [Bertoldi 2008]
- Y348F (mutation results in conversion of enzyme into an indole-3-acetaldehyde synthase); Catharanthus roseus [Torrens-Spence 2013a]
- Y348F (mutation results in conversion of enzyme into an indole-3-acetaldehyde synthase, mutant retains a small percentage of its original decarboxylation activity); Papaver somniferum [Torrens-Spence 2013a]
- Y350F (the mutant enzyme activities demonstrate a conversion of activity from decarboxylation to decarboxylation-deamination); Papaver somniferum [Torrens-Spence 2013b]

Subunits:
- a 150 amino acid long C-terminal region is present in mammalian HDC but absent in homologous Gram-negative bacteria HDC and all mammalian DDCs; Homo sapiens [Sanchez-Jimenez 2016]
- x * 50000, SDS-PAGE; Homo sapiens [Chalatsa 2011a]
- x * 50000, about 50000 Da, SDS-PAGE; Mus musculus [Duchemin 2010]
- x * 54000, estimated from amino acid sequence; Vitis vinifera x Vitis riparia [Pan 2012]
- x * 55000, SDS-PAGE; Homo sapiens [Chalatsa 2011b]
- x * 58000, SDS-PAGE, x * 55899, calculated; Bacillus atrophaeus [Yuwen 2013]
- x * 63380, calculated from amino acid sequence; Azumapecten farreri [Zhou 2011]
- dimer; Homo sapiens, Sus scrofa, Rattus norvegicus [Bertoldi 2014]
- dimer (1 * 46000 + 1 * 50000, SDS-PAGE in presence of mercaptoethanol); Calliphora vicina [Fragoulis 1975]
- dimer (2 * 48000, SDS-PAGE); Micrococcus percitreus [Nakazawa 1981a]
- dimer (2 * 50000, SDS-PAGE); Rattus norvegicus, Sus scrofa, Bos taurus, Homo sapiens, Ceratitis capitata [Ando-Yamamoto 1987, Voltattorni 1987, Nishigaki 1988, Mappouras 1990, Bossinakou 1996]
- dimer (2 * 51000, SDS-PAGE); Rattus norvegicus [Husebye 2000]
- dimer (2 * 54000); Catharanthus roseus [Facchini 2000]
- dimer (2 * 54000, SDS-PAGE); Drosophila melanogaster [Clark 1978]
- dimer (2 * 56000, SDS-PAGE); Bos taurus [Siow 1990]
- dimer (structure analysis, overview); Homo sapiens [Sanchez-Jimenez 2016]
- homodimer; Sus scrofa, Homo sapiens [Bertoldi 2000, Bertoldi 2003, Avgeris 2008, Lin 2011]
- homodimer (2 * 48000, SDS-PAGE); Micrococcus percitreus [Nakazawa 1981b]
- homodimer (2 * 50000, SDS-PAGE); Homo sapiens [Siaterli 2003]
- homodimer (homodimer binding one pyridoxal 5'-phosphate molecule); Homo sapiens [Kokkinou 2008]
- monomer (1 * 125000, SDS-PAGE); Penicillium raistrickii [Niedens 1999]
- monomer (1 * 48000, SDS-PAGE); Dirofilaria immitis [Tang 2001]
- monomer (1 * 50000, SDS-PAGE); Rattus norvegicus, Tenebrio molitor [Dominici 1987, Kim 2000]
- x * 57000, SDS-PAGE, x * 56800, calculated; Mitragyna speciosa [Charoonratana 2013]

Molecular weight:
- 100000 Da (gel filtration); Rattus norvegicus, Bos taurus, Homo sapiens, Ceratitis capitata [Ando-Yamamoto 1987, Nishigaki 1988, Mappouras 1990, Bossinakou 1996]
- 101000 Da (gel filtration); Micrococcus percitreus [Nakazawa 1981a, Nakazawa 1981b, Nakazawa 1974b]
- 101000 Da (gel filtration, equilibrium sedimentation); Micrococcus percitreus [Nakazawa 1974a]
- 102000 Da (variable porosity acrylamide gel electrophoresis); Drosophila melanogaster [Clark 1978]
- 103000 Da (ultracentrifugation analysis); Sus scrofa [Voltattorni 1987]
- 105000 Da (equilibrium sedimentation); Micrococcus percitreus [Nakazawa 1981a]
- 106000 Da (gel filtration, sedimentation analysis); Bos taurus [Siow 1990]
- 112000 Da (gel filtration); Locusta migratoria [Nagy 2002]
- 113000 Da (sucrose density gradient sedimentation); Drosophila melanogaster [Clark 1978]
- 115000 Da; Catharanthus roseus [Facchini 2000]
- 125000 Da (SDS-PAGE); Penicillium raistrickii [Niedens 1999]
- 36000 Da (alternative DDC isoform, SDS-PAGE); Homo sapiens [Kokkinou 2008]
- 37000 Da (SDS-PAGE); Homo sapiens [Kokkinou 2009]
- 37000 Da (determined by SDS-PAGE, determined by SDS-PAGE, expression of the alternative DDC molecule (alt-DDC) in human peripheral leukocytes, lacks exons 10-15 but includes an alternative exon 10); Homo sapiens [Kokkinou 2008]
- 46000 Da (1 * 46000 + 1 * 50000, SDS-PAGE in presence of mercaptoethanol); Calliphora vicina [Fragoulis 1975]
- 48000 Da (2 * 48000, SDS-PAGE); Micrococcus percitreus [Nakazawa 1981a]
- 48000 Da (gel filtration, SDS-PAGE); Dirofilaria immitis [Tang 2001]
- 50000 Da (1 * 46000 + 1 * 50000, SDS-PAGE in presence of mercaptoethanol); Calliphora vicina [Fragoulis 1975]
- 50000 Da (1 * 50000, SDS-PAGE); Rattus norvegicus [Dominici 1987]
- 50000 Da (2 * 50000, SDS-PAGE); Rattus norvegicus, Sus scrofa, Bos taurus, Homo sapiens, Ceratitis capitata [Ando-Yamamoto 1987, Voltattorni 1987, Nishigaki 1988, Mappouras 1990, Bossinakou 1996, Siaterli 2003]
- 50000 Da (AADC is detected with two bands at approximately 50000 Da, SDS-PAGE); Homo sapiens [Allen 2010]
- 50000 Da (SDS-PAGE); Tenebrio molitor, Mus musculus [Kim 2000, Poulikakos 2001]
- 50000 Da (antibody reaction); Ceratitis capitata [Poulikakos 2002]
- 50000 Da (x * 50000, SDS-PAGE); Homo sapiens [Chalatsa 2011a]
- 50000 Da (x * 50000, about 50000 Da, SDS-PAGE); Mus musculus [Duchemin 2010]
- 51000 Da (2 * 51000, SDS-PAGE); Rattus norvegicus [Husebye 2000]
- 54000 Da (2 * 54000); Catharanthus roseus [Facchini 2000]
- 54000 Da (2 * 54000, SDS-PAGE); Drosophila melanogaster [Clark 1978]
- 54000 Da (deduced from amino acid sequence); Sus scrofa [Blechingberg 2010]
- 54000 Da (determined by SDS-PAGE, expression of DDC in human T-lymphoytes); Homo sapiens [Kokkinou 2008]
- 54000 Da (native DDC isoform, SDS-PAGE); Homo sapiens [Kokkinou 2008]
- 54000 Da (predicted from amino acid sequence and determined by Western Blot analysis); Mus musculus [Lopez-Contreras 2008]
- 54000 Da (recombinant enzyme, immunoblotting); Homo sapiens [Siaterli 2003]
- 54000 Da (x * 54000, estimated from amino acid sequence); Vitis vinifera x Vitis riparia [Pan 2012]
- 55000 Da (SDS-PAGE); Homo sapiens [Uccella 2006]
- 55000 Da (x * 55000, SDS-PAGE); Homo sapiens [Chalatsa 2011b]
- 55899 Da (x * 58000, SDS-PAGE, x * 55899, calculated); Bacillus atrophaeus [Yuwen 2013]
- 56000 Da (2 * 56000, SDS-PAGE); Bos taurus [Siow 1990]
- 56000 Da (gel filtration); Rattus norvegicus [Dominici 1987]
- 56800 x * 57000, SDS-PAGE, x * 56800, calculated; Mitragyna speciosa [Charoonratana 2013]
- 57000 x * 57000, SDS-PAGE, x * 56800, calculated; Mitragyna speciosa [Charoonratana 2013]
- 58000 Da (x * 58000, SDS-PAGE, x * 55899, calculated); Bacillus atrophaeus [Yuwen 2013]
- 63380 Da (x * 63380, calculated from amino acid sequence); Azumapecten farreri [Zhou 2011]
- 86000 Da (gel filtration); Sus scrofa [Borresen 1989]
- 90000 Da (sucrose density gradient centrifugation in presence of 0.3 M NaCl); Calliphora vicina [Fragoulis 1975]
- 93000 Da (gel filtration); Rattus norvegicus [Husebye 2000]

pH optimum:
- 5-5.6; Penicillium raistrickii [Niedens 1999]
- 6.2 (native and recombinant enzyme); Bos taurus [Park 1992]
- 6.5 (3,4-dihydroxyphenylalanine as substrate); Homo sapiens [Sumi 1990]
- 6.8; Sus scrofa [Voltattorni 1987]
- 6.9; Rattus norvegicus [Ando-Yamamoto 1987]
- 7; Homo sapiens [Mappouras 1990]
- 7 (5-hydroxytryptophan as substrate); Locusta migratoria [Nagy 2002]
- 7-7.4 (2,4-dihydroxyphenylalanine as substrate); Locusta migratoria [Nagy 2002]
- 7-8.4 (5-hydroxytryptophan as substrate); Homo sapiens [Sumi 1990]
- 7.2; Bos taurus [Nishigaki 1988]
- 7.2 (assay at); Mus musculus [Lopez-Contreras 2008]
- 7.4-7.47 (L-tyrosine as substrate); Locusta migratoria [Nagy 2002]
- 7.5-8.5 (broad, brain enzyme); Felis catus [Bouchard 1979]
- 7.5-8.5 (enzyme form TYDC1 and TYDC2); Papaver somniferum [Facchini 1995]
- 7.6; Phalaris aquatica [Baxter 1972]
- 8; Rattus norvegicus, Homo sapiens [Husebye 2000, Verbeek 2007]
- 8 (liver enzyme); Felis catus [Bouchard 1979]
- 8-8.5 (adrenal enzyme); Felis catus [Bouchard 1979]
- 9; Cavia porcellus, Micrococcus percitreus [Lovenberg 1971, Nakazawa 1981a, Nakazawa 1981b, Nakazawa 1974b]
- 9 (L-Trp); Micrococcus percitreus [Nakazawa 1974a]

References:
[Christenson 1972] Christenson, J.G.; Dairman, W.; Udenfrien, S. On the identity of DOPA decarboxylase and 5-hydroxytryptophan decarboxylase (1972), Proc. Natl. Acad. Sci. USA, 69, 343-347.
[Nakazawa 1974a] Nakazawa, H.; Kumagai, H.; Yamada, H. Constitutive aromatic L-amino acid decarboxylase from Micrococcus percitreus (1974), Biochem. Biophys. Res. Commun., 61, 75-82.
[Baxter 1972] Baxter, C.; Slaytor, M. Partial purification and some properties of tryptophan decarboxylase from Phalaris tuberosa (1972), Phytochemistry, 11, 2763-2766.
[Lovenberg 1971] Lovenberg, W. Aromatic L-amino acid decarboxylase (guinea pig kidney) (1971), Methods Enzymol., 17B, 652-656.
[Fragoulis 1975] Fragoulis, E.G.; Sekeris, C.E. Purification and characteristics of DOPA-decarboxylase from the integument of Calliphora vicina larvae (1975), Arch. Biochem. Biophys., 168, 15-25.
[Clark 1978] Clark, W.C.; Pass, P.S.; Venkataraman, B.; Hodgetts, R.B. Dopa decarboxylase from Drosophila melanogaster. Purification, characterization and an analysis of mutants (1978), Mol. Gen. Genet., 162, 287-297.
[Bouchard 1979] Bouchard, S.; Roberge, A.G. Biochemical properties and kinetic parameters of dihydroxyphenylalanine-5-hydroxytryptophan decarboxylase in brain, liver, and adrenals of cat (1979), Can. J. Biochem., 57, 1014-1018.
[Nakazawa 1981a] Nakazawa, H.; Kumagai, H.; Yamada, H. Aromatic L-amino acid decarboxylase from Micrococcus percitreus. Purification, crystallization and properties (1981), Agric. Biol. Chem., 45, 2543-2552.
[Ando-Yamamoto 1987] Ando-Yamamoto, M.; Hayashi, H.; Sugiyama, H.; Fukui, H.; Watanabe, T.; Wada, H. Purification of L-DOPA decarboxylase from rat liver and production of polyclonal and monoclonal antibodies against it (1987), J. Biochem., 101, 405-414.
[Voltattorni 1987] Voltattorni, C.B.; Giartosio, A.; Turano, C. Aromatic-L-amino acid decarboxylase from pig kidney (1987), Methods Enzymol., 142, 179-187.
[Nishigaki 1988] Nishigaki, I.; Ichinose, H.; Tamai, K.; Nagatsu, T. Purification of aromatic L-amino acid decarboxylase from bovine brain with a monoclonal antibody (1988), Biochem. J., 252, 331-335.
[Dominici 1987] Dominici, P.; Tancini, B.; Barra, D.; Voltattorni, C.B. Purification and characterization of rat-liver 3,4-dihydroxyphenylalanine decarboxylase (1987), Eur. J. Biochem., 169, 209-213.
[Zhu 1995] Zhu, M.Y.; Juorio, A.V. Aromatic L-amino acid decarboxylase: biological characterization and functional role (1995), Gen. Pharmacol., 26, 681-696.
[Facchini 1995] Facchini, P.J.; de Luca, V. Expression in Escherichia coli and partial characterization of two tyrosine/dopa decarboxylases from opium poppy (1995), Phytochemistry, 38, 1119-1126.
[Nasrin 1992] Nasrin, S.; Ichinose, H.; Nagatsu, T. Comparison and characteristics of bovine aromatic L-amino acid decarboxylase with human enzyme (1992), Biochim. Biophys. Acta, 1118, 318-322.
[Sumi 1990] Sumi, C.; Ichinose, H.; Nagatsu, T. Characterization of recombinant human aromatic L-amino acid decarboxylase expressed in COS cells (1990), J. Neurochem., 55, 1075-1078.
[Siow 1990] Siow, Y.L.; Dakshinamurti, K. Purification of dopa decarboxylase from bovine striatum (1990), Mol. Cell. Biochem., 94, 121-131.
[Mappouras 1990] Mappouras, D.G.; Stiakakis, J.; Fragoulis, E.G. Purification and characterization of L-DOPA decarboxylase from human kidney (1990), Mol. Cell. Biochem., 94, 147-156.
[Bossinakou 1996] Bossinakou, K.S.; Fragoulis, E.G. Purification and characterization of L-dopa decarboxylase from pharate pupae of Ceratitis capitata. A comparison with the enzyme purified from the white prepupae (1996), Comp. Biochem. Physiol. B, 113, 213-220.
[Park 1992] Park, D.H.; Kim, K.T.; Choi, M.U.; Samanta, H.; Joh, T.H. Characterization of bovine aromatic L-amino acid decarboxylase expressed in a mouse cell line: comparison with native enzyme (1992), Mol. Brain Res., 16, 232-238.
[Borresen 1989] Borresen, T.; Klausen, N.K.; Larsen, L.; Sorensen, H. Purification and characterization of tyrosine decarboxylase and aromatic-L-amino-acid decarboxylase (1989), Biochim. Biophys. Acta, 993, 108-115.
[Bertoldi 2000] Bertoldi, M.; Borri Voltattorni, C. Reaction of dopa decarboxylase with L-aromatic amino acids under aerobic and anaerobic conditions (2000), Biochem. J., 352, 533-538.
[Bertoldi 2003] Bertoldi, M.; Borri Voltattorni, C. Reaction and substrate specificity of recombinant pig kidney DOPA decarboxylase under aerobic and anaerobic conditions (2003), Biochim. Biophys. Acta, 1647, 42-47.
[Poulikakos 2002] Poulikakos, P.; Vassilacopoulou, D.; Fragoulis, E.G. A membrane-associated form of L-DOPA decarboxylase in the white prepuparium and adult eclosion developmental stages of the mediterranean fruit fly, Ceratitis capitata (2002), Biogenic Amines, 17, 15-24.
[Tang 2001] Tang, L.; Frank, G. Identification and characterization of an aromatic amino acid decarboxylase from the filarial nematode, Dirofilaria immitis (2001), Biol. Chem., 382, 115-122.
[Husebye 2000] Husebye, E.S.; Boe, A.S.; Rorsman, F.; Kaempe, O.; Aakvaag, A.; Rygh, T.; Flatmark, T.; Haavik, J. Inhibition of aromatic L-amino acid decarboxylase activity by human autoantibodies (2000), Clin. Exp. Immunol., 120, 420-423.
[Kim 2000] Kim, M.H.; Joo, C.H.; Cho, M.Y.; Kwon, T.H.; Lee, K.M.; Natori, S.; Lee, T.H.; Lee, B.L. Bacterial-injection-induced syntheses of N-beta-alanyldopamine and DOPA decarboxylase in the hemolymph of coleopteran insect, Tenebrio molitor larvae (2000), Eur. J. Biochem., 267, 2599-2608.
[Niedens 1999] Niedens, B.R.; Parker, S.R.; Stierle, D.B.; Stierle, A.A. First fungal aromatic L-amino acid decarboxylase from a paclitaxel-producing Penicillium raistrickii (1999), Mycologia, 91, 619-626.
[Nagy 2002] Nagy, L.; Hiripi, L. Role of tyrosine, DOPA and decarboxylase enzymes in the synthesis of monoamines in the brain of the locust (2002), Neurochem. Int., 41, 9-16.
[Poulikakos 2001] Poulikakos, P.; Vassilacopoulou, D.; Fragoulis, E.G. L-DOPA decarboxylase association with membranes in mouse brain (2001), Neurochem. Res., 26, 479-485.
[Siaterli 2003] Siaterli, M.Z.; Vassilacopoulou, D.; Fragoulis, E.G. Cloning and expression of human placental L-Dopa decarboxylase (2003), Neurochem. Res., 28, 797-803.
[Facchini 2000] Facchini, P.J.; Huber-Allanach, K.L.; Tari, L.W. Plant aromatic L-amino acid decarboxylases: evolution, biochemistry, regulation, and metabolic engineering applications (2000), Phytochemistry, 54, 121-138.
[Vassilacopoulou 2004] Vassilacopoulou, D.; Sideris, D.C.; Vassiliou, A.G.; Fragoulis, E.G. Identification and characterization of a novel form of the human L-dopa decarboxylase mRNA (2004), Neurochem. Res., 29, 1817-1823.
[Kubovcakova 2004] Kubovcakova, L.; Krizanova, O.; Kvetnansky, R. Identification of the aromatic L-amino acid decarboxylase gene expression in various mice tissues and its modulation by immobilization stress in stellate ganglia (2004), Neuroscience, 126, 375-380.
[Bratland 2007] Bratland, E.; Wolff, A.S.; Haavik, J.; Kaempe, O.; Skoeldberg, F.; Perheentupa, J.; Bredholt, G.; Knappskog, P.M.; Husebye, E.S. Epitope mapping of human aromatic L-amino acid decarboxylase (2007), Biochem. Biophys. Res. Commun., 353, 692-698.
[Kitahama 2007] Kitahama, K.; Geffard, M.; Araneda, S.; Arai, R.; Ogawa, K.; Nagatsu, I.; Pequignot, J.M. Localization of L-DOPA uptake and decarboxylating neuronal structures in the cat brain using dopamine immunohistochemistry (2007), Brain Res., 1167, 56-70.
[Weihe 2006] Weihe, E.; Depboylu, C.; Schuetz, B.; Schaefer, M.K.; Eiden, L.E. Three types of tyrosine hydroxylase-positive CNS neurons distinguished by Dopa decarboxylase and VMAT2 co-expression (2006), Cell. Mol. Neurobiol., 26, 659-678.
[Seta 2007] Seta, Y.; Kataoka, S.; Toyono, T.; Toyoshima, K. Immunohistochemical localization of aromatic L-amino acid decarboxylase in mouse taste buds and developing taste papillae (2007), Histochem. Cell Biol., 127, 415-422.
[Wafa 2007] Wafa, L.A.; Palmer, J.; Fazli, L.; Hurtado-Coll, A.; Bell, R.H.; Nelson, C.C.; Gleave, M.E.; Cox, M.E.; Rennie, P.S. Comprehensive expression analysis of L-dopa decarboxylase and established neuroendocrine markers in neoadjuvant hormone-treated versus varying Gleason grade prostate tumors (2007), Hum. Pathol., 38, 161-170.
[Candeloro 2007] Candeloro, P.; Voltattorni, C.B.; Perniola, R.; Bertoldi, M.; Betterle, C.; Mannelli, M.; Giordano, R.; De Bellis, A.; Tiberti, C.; Laureti, S.; Santeusanio, F.; Falorni, A. Mapping of human autoantibody epitopes on aromatic L-amino acid decarboxylase (2007), J. Clin. Endocrinol. Metab., 92, 1096-1105.
[Uccella 2006] Uccella, S.; Cerutti, R.; Vigetti, D.; Furlan, D.; Oldrini, R.; Carnevali, I.; Pelosi, G.; La Rosa, S.; Passi, A.; Capella, C. Histidine decarboxylase, DOPA decarboxylase, and vesicular monoamine transporter 2 expression in neuroendocrine tumors: immunohistochemical study and gene expression analysis (2006), J. Histochem. Cytochem., 54, 863-875.
[Tehranian 2006] Tehranian, R.; Montoya, S.E.; Van Laar, A.D.; Hastings, T.G.; Perez, R.G. Alpha-synuclein inhibits aromatic amino acid decarboxylase activity in dopaminergic cells (2006), J. Neurochem., 99, 1188-1196.
[Margiotti 2007] Margiotti, K.; Wafa, L.A.; Cheng, H.; Novelli, G.; Nelson, C.C.; Rennie, P.S. Androgen-regulated genes differentially modulated by the androgen receptor coactivator L-dopa decarboxylase in human prostate cancer cells (2007), Mol. Cancer, 6, 38.
[Verbeek 2007] Verbeek, M.M.; Geurtz, P.B.; Willemsen, M.A.; Wevers, R.A. Aromatic L-amino acid decarboxylase enzyme activity in deficient patients and heterozygotes (2007), Mol. Genet. Metab., 90, 363-369.
[Campos-Tamayo 2008] Campos-Tamayo, F.; Hernandez-Dominguez, E.; Vazquez-Flota, F. Vindoline formation in shoot cultures of Catharanthus roseus is synchronously activated with morphogenesis through the last biosynthetic step (2008), Ann. Bot., 102, 409-415.
[Bertoldi 2008] Bertoldi, M.; Cellini, B.; Montioli, R.; Borri Voltattorni, C. Insights into the mechanism of oxidative deamination catalyzed by DOPA decarboxylase (2008), Biochemistry, 47, 7187-7195.
[Kokkinou 2008] Kokkinou, I.; Nikolouzou, E.; Hatzimanolis, A.; Fragoulis, E.G.; Vassilacopoulou, D. Expression of enzymatically active L-DOPA decarboxylase in human peripheral leukocytes (2008), Blood Cells Mol. Dis., 42, 92-98.
[Avgeris 2008] Avgeris, M.; Koutalellis, G.; Fragoulis, E.G.; Scorilas, A. Expression analysis and clinical utility of L-Dopa decarboxylase (DDC) inprostate cancer (2008), Clin. Biochem., 41, 1140-1149.
[Hadjiconstantinou 2008] Hadjiconstantinou, M.; Neff, N.H. Enhancing aromatic L-amino acid decarboxylase activity: implications for L-DOPA treatment in Parkinsons disease (2008), CNS Neurosci. Ther., 14, 340-351.
[Hofto 2008] Hofto, L.R.; Lee, C.E.; Cafiero, M. The importance of aromatic-type interactions in serotonin synthesis: Protein-ligand interactionsin tryptophan hydroxylase and aromatic amino acid decarboxylase (2008), J. Comput. Chem., 30, 1111-1115.
[Lopez-Contreras 2008] Lopez-Contreras, A.J.; Galindo, J.D.; Lopez-Garcia, C.; Castells, M.T.; Cremades, A.; Penafiel, R. Opposite sexual dimorphism of 3,4-dihydroxyphenylalanine decarboxylase in the kidney and small intestine of mice (2008), J. Endocrinol., 196, 615-624.
[Manegold 2009] Manegold, C.; Hoffmann, G.F.; Degen, I.; Ikonomidou, H.; Knust, A.; Laass, M.W.; Pritsch, M.; Wilichowski, E.; Hoerster, F. Aromatic L-amino acid decarboxylase deficiency: clinical features, drug therapy and follow-up (2009), J. Inherit. Metab. Dis., 32, 371-380.
[Moreira-Rodrigues 2009] Moreira-Rodrigues, M.; Sampaio-Maia, B.; Pestana, M. Renal dopaminergic system activity in rat remnant kidney up to twenty-six weeks after surgery (2009), Life Sci., 84, 409-414.
[Fujimori 2009] Fujimori, K.E. Characterization of the regulatory region of the dopa decarboxylase dene in Medaka: an in vivo green fluorescent protein reporter assay combined with a simple TA-cloning method (2009), Mol. Biotechnol., 41, 224-235.
[Davis 2008] Davis, M.M.; Primrose, D.A.; Hodgetts, R.B. A member of the p38 mitogen-activated protein kinase family is responsible for transcriptional induction of Dopa decarboxylase in the epidermis of Drosophila melanogaster during the innate immune response (2008), Mol. Cell. Biol., 28, 4883-4895.
[Buck 2008] Buck, K.; Ferger, B. Intrastriatal inhibition of aromatic amino acid decarboxylase prevents L-DOPA-induced dyskinesia: A bilateral reverse in vivo microdialysis study in 6-hydroxydopamine lesioned rats (2008), Neurobiol. Dis., 29, 210-220.
[Bertoldi 2009] Bertoldi, M.; Voltattorni, C.B. Multiple roles of the active site lysine of Dopa decarboxylase (2009), Arch. Biochem. Biophys., 488, 130-139.
[Blechingberg 2010] Blechingberg, J.; Holm, I.E.; Johansen, M.G.; B?rglum, A.D.; Nielsen, A.L. Aromatic L-amino acid decarboxylase expression profiling and isoform detection in the developing porcine brain (2010), Brain Res., 1308, 1-13.
[da Silva 2009] da Silva, R.T.; Hokoc, J.N.; de Mello, F.G.; Gardino, P.F. Differential immunodetection of L-DOPA decarboxylase and tyrosine hydroxylase in the vertebrate retina (2009), Int. J. Dev. Neurosci., 27, 469-476.
[Kitahama 2009] Kitahama, K.; Ikemoto, K.; Jouvet, A.; Araneda, S.; Nagatsu, I.; Raynaud, B.; Nishimura, A.; Nishi, K.; Niwa, S. Aromatic L-amino acid decarboxylase-immunoreactive structures in human midbrain, pons, and medulla (2009), J. Chem. Neuroanat., 38, 130-140.
[Allen 2010] Allen, G.F.; Neergheen, V.; Oppenheim, M.; Fitzgerald, J.C.; Footitt, E.; Hyland, K.; Clayton, P.T.; Land, J.M.; Heales, S.J. Pyridoxal 5’-phosphate deficiency causes a loss of aromatic L-amino acid decarboxylase in patients and human neuroblastoma cells, implications for aromatic L-amino acid decarboxylase and vitamin B(6) deficiency states (2010), J. Neurochem., 114, 87-96.
[Kokkinou 2009] Kokkinou, I.; Fragoulis, E.G.; Vassilacopoulou, D. The U937 macrophage cell line expresses enzymatically active L-Dopa decarboxylase (2009), J. Neuroimmunol., 216, 51-58.
[Allen 2009] Allen, G.F.; Land, J.M.; Heales, S.J. A new perspective on the treatment of aromatic L-amino acid decarboxylase deficiency (2009), Mol. Genet. Metab., 97, 6-14.
[Lin 2011] Lin, Y.L.; Gao, J. Kinetic isotope effects of L-Dopa decarboxylase (2011), J. Am. Chem. Soc., 133, 4398-4403.
[Duchemin 2010] Duchemin, A.M.; Neff, N.H.; Hadjiconstantinou, M. Aromatic L-amino acid decarboxylase phosphorylation and activation by PKGIalpha in vitro (2010), J. Neurochem., 114, 542-552.
[Chalatsa 2011a] Chalatsa, I.; Nikolouzou, E.; Fragoulis, E.G.; Vassilacopoulou, D. L-Dopa decarboxylase expression profile in human cancer cells (2011), Mol. Biol. Rep., 38, 1005-1011.
[Pan 2012] Pan, Q.H.; Chen, F.; Zhu, B.Q.; Ma, L.Y.; Li, L.; Li, J.M. Molecular cloning and expression of gene encoding aromatic amino acid decarboxylase in Vidal blanc grape berries (2012), Mol. Biol. Rep., 39, 4319-4325.
[Chalatsa 2011b] Chalatsa, I.; Fragoulis, E.G.; Vassilacopoulou, D. Release of membrane-associated L-dopa decarboxylase from human cells (2011), Neurochem. Res., 36, 1426-1434.
[Zhou 2011] Zhou, Z.; Yang, J.; Wang, L.; Zhang, H.; Gao, Y.; Shi, X.; Wang, M.; Kong, P.; Qiu, L.; Song, L. A Dopa decarboxylase modulating the immune response of scallop Chlamys farreri (2011), PLoS ONE, 6, e18596.
[Charoonratana 2013] Charoonratana, T.; Wungsintaweekul, J.; Keawpradub, N.; Verpoorte, R. Molecular cloning and expression of tryptophan decarboxylase from Mitragyna speciosa (2013), Acta Physiol. Plant., 35, 2611-2621.
[Torrens-Spence 2013a] Torrens-Spence, M.P.; Liu, P.; Ding, H.; Harich, K.; Gillaspy, G.; Li, J. Biochemical evaluation of the decarboxylation and decarboxylation-deamination activities of plant aromatic amino acid decarboxylases (2013), J. Biol. Chem., 288, 2376-2387.
[Shih 2013] Shih, D.F.; Hsiao, C.D.; Min, M.Y.; Lai, W.S.; Yang, C.W.; Lee, W.T.; Lee, S.J. Aromatic L-amino acid decarboxylase (AADC) is crucial for brain development and motor functions (2013), PLoS ONE, 8, e71741.
[Yuwen 2013] Yuwen, L.; Zhang, F.; Chen, Q.; Lin, S.; Zhao, Y.; Li, Z. The role of aromatic L-amino acid decarboxylase in bacillamide C biosynthesis by Bacillus atrophaeus C89 (2013), Sci. Rep., 3, 1753.
[Nakazawa 1981b] Nakazawa, H.; Kumagai, H.; Yamada, H. Aromatic L-amino acid decarboxylase from Micrococcus percitreus purification, crystallization and properties (1981), Agric. Biol. Chem., 45, 2543-2552 .
[Nakazawa 1974b] Nakazawa, H.; Kumagai, H.; Yamada, H. Constitutive aromatic L-amino acid decarboxylase from Micrococcus percitreus (1974), Biochem. Biophys. Res. Commun., 61, 75-82 .
[Torrens-Spence 2013b] Torrens-Spence, M.P.; Liu, P.; Ding, H.; Harich, K.; Gillaspy, G.; Li, J. Biochemical evaluation of the decarboxylation and decarboxylation-deamination activities of plant aromatic amino acid decarboxylases (2013), J. Biol. Chem., 288, 2376-2387 .
[Bertoldi 2014] Bertoldi, M. Mammalian dopa decarboxylase structure, catalytic activity and inhibition (2014), Arch. Biochem. Biophys., 546, 1-7 .
[Ren 2017] Ren, L.Q.; Chen, M.; Hultborn, H.; Guo, S.; Zhang, Y.; Zhang, M. Heterogenic distribution of aromatic L-amino acid decarboxylase neurons in the rat spinal cord (2017), Front. Integr. Neurosci., 11, 31 .
[Portaro 2018] Portaro, S.; Gugliandolo, A.; Scionti, D.; Cammaroto, S.; Morabito, R.; Leonardi, S.; Fraggetta, F.; Bramanti, P.; Mazzon, E. When dysphoria is not a primary mental state a case report of the role of the aromatic L-aminoacid decarboxylase (2018), Medicine (Baltimore), 97, e10953 .
[Sanchez-Jimenez 2016] Sanchez-Jimenez, F.; Pino-Angeles, A.; Rodriguez-Lopez, R.; Morales, M.; Urdiales, J.L. Structural and functional analogies and differences between histidine decarboxylase and aromatic l-amino acid decarboxylase molecular networks biomedical implications (2016), Pharmacol. Res., 114, 90-102 .